Apoaequorins (cpd36507) in ModelSEED biochemistry

Synonyms: an apoaequorin

MetaCyc Apoaequorins

Formed in:
- BFP <=> 3 Ca2+ + Apoaequorins + Coelenteramides (rxn42823)
Consumed in:
- Apoaequorins + Coelenterazines <=> Apoaequorins-with-CTZ (rxn45141)
- O2 + 3 Ca2+ + Apoaequorins + Coelenterazines <=> CO2 + Excited-blue-fluorescent-proteins (rxn48151, EC 1.13.12.24)